Ligand: NN1213
Type: peptide

Targets:
- AMY3 receptor [CALCR|RAMP3] (agonist; pEC50 9.8; human; PMID 38960379)
- AMY3 receptor [Calcr|Ramp3] (agonist; pEC50 9.6; rat; PMID 38960379)
- CT receptor [CALCR] (agonist; pEC50 8.3; human; PMID 38960379)
- CT receptor [Calcr] (agonist; pEC50 7.0; rat; PMID 38960379)